ABH and Lewis epitopes biosynthesis from type 1 precursor disaccharide (MetaCyc pathway)

11 reactions in ModelSEED biochemistry, ordered through shared intermediates.

1. N-Acetyl-beta-D-glucosaminyl-glycopeptide + UDP-D-galactopyranose <=> UDP + H+ + 1,3-beta-D-Galactosyl-N-acetyl-D-glucosaminyl-R
  unnamed reaction, rxn40857; EC 2.4.1.86
2. 1,3-beta-D-Galactosyl-N-acetyl-D-glucosaminyl-R + GUANOSINE_DIPHOSPHATE_FUCOSE <=> GDP + H+ + 1,3-beta-D-Galactosyl-(alpha-1,4-L-fucosyl)-N-acetyl-D-glucosaminyl- R
  (Lea)-dependent (alpha-3/4)-fucosyltransferase, rxn17610; EC 2.4.1.65
3. 1,3-beta-D-Galactosyl-N-acetyl-D-glucosaminyl-R + GDP-beta-L-fucose <=> GDP + H+ + 1,3-beta-D-Galactosyl-(alpha-1,4-L-fucosyl)-N-acetyl-D-glucosaminyl- R
  unnamed reaction, rxn42479; EC 2.4.1.65
4. CMP-N-acetylneuraminate + 1,3-beta-D-Galactosyl-N-acetyl-D-glucosaminyl-R <=> CMP + H+ + aNeuAc-23-bGal-13-bGlcNAC-R
  unnamed reaction, rxn43455
5. GDP-beta-L-fucose + aNeuAc-23-bGal-13-bGlcNAC-R <=> GDP + H+ + sLea-Antigen
  unnamed reaction, rxn45374
6. GDP-beta-L-fucose + Type-1-H-Antigen <=> GDP + H+ + Antigen-Leb
  unnamed reaction, rxn44353
7. UDP-D-galactopyranose + Type-1-H-Antigen <=> UDP + H+ + Type-1-B-antigen
  unnamed reaction, rxn44626
8. GDP-beta-L-fucose + Type-1-B-antigen <=> GDP + H+ + Type-BLeb-antigen
  unnamed reaction, rxn47981
9. 1,3-beta-D-Galactosyl-N-acetyl-D-glucosaminyl-R + GDP-beta-L-fucose <=> GDP + H+ + Type-1-H-Antigen
  unnamed reaction, rxn45275
10. UDP-GalNAc + Type-1-H-Antigen <=> UDP + H+ + Type-1-A-antigen
  unnamed reaction, rxn46844
11. GDP-beta-L-fucose + Type-1-A-antigen <=> GDP + H+ + Type-ALeb-antigen
  unnamed reaction, rxn46888

Classes: Protein Glycosylation; Protein Modification; Glycan Biosynthesis; Macromolecule Modification; Glycan Pathways; Carbohydrate Biosynthesis